Reaction: UWM6 + O2 = Rabelomycin + 2 H2O
Mass and charge balanced.
Compounds:
- UWM6 (MNXM5330; metacycM:CPD-12949), C19H18O6, charge 0, SMILES C[C@]1(O)CC(=O)[C@@H]2C3=CC4=CC=CC(O)=C4C(O)=C3C(=O)C[C@]2(O)C1
- O2 (MNXM735438; chebi:15379), O2, charge 0, SMILES O=O
- Rabelomycin (MNXM739097; chebi:32086), C19H14O6, charge 0, SMILES C[C@]1(O)CC(=O)C2=C(C=C(O)C3=C2C(=O)C2=CC=CC(O)=C2C3=O)C1
- H2O (WATER; mnx:WATER), H2O, charge 0, SMILES [H]O[H]

The same reaction in each source database:
- MetaCyc: UWM6 + dioxygen => rabelomycin + 2 H2O
- ModelSEED: O2 + UWM6 = 2 H2O + H+ + Rabelomycin

Names: RXN-11978.c

Source identifiers: MetaCyc RXN-11978, ModelSEED rxn22287
MetaNetX MNXR117270
